Reaction: H+ + NADPH + Cortisol <-> NADP+ + 11beta,17alpha,21-Trihydroxy-5alpha-pregnane-3,20-dione (SABIO-RK)
MetaNetX Reaction: MNXR172363

Rattus norvegicus: cholestenone 5alpha-reductase (EC 1.3.1.22).
  H+ + NADPH + Cortisol => 11beta,17alpha,21-Trihydroxy-5alpha-pregnane-3,20-dione + NADP+; rate law Michaelis-Menten; recombinant; pH 7, 37 °C; concentration(NADPH) 0.002 M, Vmax 4e-09 ± 1e-09 mol s^-1 g^-1, Km(Cortisol) 1.89e-05 ± 6.4e-06 M
  NADPH + H+ + Cortisol => 11beta,17alpha,21-Trihydroxy-5alpha-pregnane-3,20-dione + NADP+; rate law Michaelis-Menten; recombinant; pH 5, 37 °C; Km(Cortisol) 1.115e-05 ± 1.9e-06 M, Vmax 5e-09 ± 3.333e-09 mol s^-1 g^-1, concentration(NADPH) 0.002 M